Grb2: innate immunity interactions
Curated in InnateDB. Organism: Mus musculus.

- APP interacts with Grb2 (physical association). coimmunoprecipitation, fibroblast, embryonic fibroblast cell line, PMID 15341520; anti bait coimmunoprecipitation, fibroblast, embryonic fibroblast cell line, PMID 17384289; coimmunoprecipitation, fibroblast, embryonic fibroblast cell line, PMID 17314098; affinity chromatography technology, PMID 17384289
- AXL interacts with Grb2 (physical association). far western blotting, PMID 9178760; coimmunoprecipitation, kidney cell line, PMID 9178760
- Ap1b1 interacts with Grb2 (physical association). anti bait coimmunoprecipitation, Schwann cell, PMID 18789888
- Cbl interacts with Grb2 (physical association). coimmunoprecipitation, fibroblast, embryonic fibroblast cell line, PMID 17372273; affinity chromatography technology, PMID 9174058; affinity chromatography technology, PMID 17372273; affinity chromatography technology, PMID 8635998; affinity chromatography technology, PMID 7657591; affinity chromatography technology, PMID 21703542; affinity chromatography technology, PMID 21725061
- Cd22 interacts with Grb2 (physical association). anti tag coimmunoprecipitation, B cell, B-lymphoma cell line, PMID 18024433; anti bait coimmunoprecipitation, B cell, spleen, PMID 10748054; anti bait coimmunoprecipitation, B cell, PMID 11551923
- Complex of 3 interactors (physical association). anti bait coimmunoprecipitation, PMID 7499280
- Complex of 3 interactors (physical association). pull down, B cell, spleen, PMID 10748054
- Complex of 5 interactors (physical association). anti bait coimmunoprecipitation, B cell, spleen, PMID 10748054
- Csf3r interacts with Grb2 (physical association). anti bait coimmunoprecipitation, myeloid progenitor cell, leukemia cell line, PMID 9824671
- DOK3 interacts with Grb2 (physical association). anti tag coimmunoprecipitation, epithelial cell, embryonic kidney cell line, PMID 16436051
- EGFR interacts with Grb2 (physical association). coimmunoprecipitation, fibroblast, embryonic fibroblast cell line, PMID 17372273
- Egfr interacts with Grb2 (physical association). coimmunoprecipitation, renal proximal tubule, PMID 18174162; affinity chromatography technology, PMID 17372273; affinity chromatography technology, PMID 9363897; affinity chromatography technology, PMID 23027125
- FASLG interacts with Grb2 (physical association). anti tag coimmunoprecipitation, Schwann cell, PMID 18789888
- Fyn interacts with Grb2 (physical association). anti bait coimmunoprecipitation, PMID 7499280
- Gab2 interacts with Grb2 (physical association). coimmunoprecipitation, pro-B cell, peripheral blood, PMID 11027663; affinity chromatography technology, PMID 20697350
- Grb2 interacts with Nf2 (physical association). anti bait coimmunoprecipitation, fibroblast, embryonic fibroblast cell line, PMID 16405865; affinity chromatography technology, PMID 16405865
- Jak2 interacts with Grb2 (physical association). anti bait coimmunoprecipitation, PMID 7499280
- Jub interacts with Grb2 (physical association). anti bait coimmunoprecipitation, PMID 15630473; anti bait coimmunoprecipitation, fibroblast, embryonic fibroblast cell line, PMID 10330178
- Kit physically interacts with Grb2 (physical interaction). two hybrid, PMID 10022833; two hybrid, PMID 10679268
- PNRC1 interacts with Grb2 (physical association). pull down, PMID 15122321
- PSEN1 interacts with Grb2 (physical association). anti bait coimmunoprecipitation, fibroblast, embryonic fibroblast cell line, PMID 17314098
- Shc1 interacts with Grb2 (physical association). anti bait coimmunoprecipitation, PMID 7535773; coimmunoprecipitation, fibroblast, embryonic fibroblast cell line, PMID 8524223; anti bait coimmunoprecipitation, PMID 17673906; coimmunoprecipitation, T cell, T-lymphocyte cell line, PMID 8294403; coimmunoprecipitation, fibroblast, embryonic fibroblast cell line, PMID 11707404; anti tag coimmunoprecipitation, fibroblast, embryonic fibroblast cell line, PMID 9252386; coimmunoprecipitation, mast cell, bone marrow, PMID 7717978; coimmunoprecipitation, renal proximal tubule, PMID 18174162; coimmunoprecipitation, fibroblast, embryonic fibroblast cell line, PMID 17314098; affinity chromatography technology, PMID 20697350; affinity chromatography technology, PMID 7538132
- Spry4 interacts with Grb2 (physical association). anti bait coimmunoprecipitation, fibroblast, embryonic fibroblast cell line, PMID 16339969; affinity chromatography technology, PMID 16339969